L-serine biosynthesis in Streptococcus thermophilus (strain CNRZ 1066)

Class: Amino-acid biosynthesis

Sub-pathway: L-serine from 3-phospho-D-glycerate
Step 2 of 3: Phosphoserine aminotransferase, gene serC (str1529), UniProt Q5LYP0, EC 2.6.1.52
  O-phospho-L-serine + 2-oxoglutarate = 3-phosphooxypyruvate + L-glutamate [RHEA:14329]
  4-(phosphooxy)-L-threonine + 2-oxoglutarate = (R)-3-hydroxy-2-oxo-4-phosphooxybutanoate + L-glutamate [RHEA:16573]
  Cofactors: pyridoxal 5'-phosphate
  Location: Cytoplasm
  Function: Catalyzes the reversible conversion of 3-phosphohydroxypyruvate to phosphoserine and of 3-hydroxy-2-oxo-4-phosphonooxybutanoate to phosphohydroxythreonine.
  Evidence for the pathway: by sequence model
